Reactions and enzymes of one metabolic pathway
- ubiquinol oxidase (non-electrogenic) (EC 1.10.3.11) [Arabidopsis thaliana AOX1A, AOX1B, AOX1C, AOX2, AOX3, AOX4];  (EC 1.11.1); peroxidase (EC 1.11.1.7) [Homo sapiens EPX, LPO; Mus musculus Epx, Lpo; Arabidopsis thaliana PER10, PER11, PER12, PER13, PER14, PER15, PER16, PER17, PER18, PER19, PER1, PER20]; ubiquinol oxidase (H+-transporting) (EC 7.1.1.3) [Escherichia coli K-12 appB, appC, cyoB]; menaquinol oxidase (H+-transporting) (EC 7.1.1.5); quinol oxidase (electrogenic, proton-motive force generating) (EC 7.1.1.7) [Escherichia coli K-12 cydA, cydB, cydX; Bacillus subtilis subsp. subtilis str. 168 cydA, cydB]: 2 ubiquinol + O2 + n H+[side 1] = 2 ubiquinone + 2 H2O + n H+[side 2]
   note: natural substrates
   ids: MetaCyc RXN-19778,RXN-21817,RXN-6883,RXN0-5266,RXN0-5268; BRENDA BR49581,BS424473,BS442059
- succinate dehydrogenase (EC 1.3.5.1) [Homo sapiens SDHA, SDHB; Mus musculus Sdha, Sdhb; Saccharomyces cerevisiae S288C SDH1, SDH2, YJL045W; Escherichia coli K-12 frdA, frdB, sdhA, sdhB; Arabidopsis thaliana SDH1-1, SDH1-2, SDH2-1, SDH2-2, SDH2-3; Bacillus subtilis subsp. subtilis str. 168 sdhA, sdhB]: succinate + ubiquinone = fumarate + ubiquinol
   note: natural substrates
   ids: MetaCyc SUCCINATE-DEHYDROGENASE-UBIQUINONE-RXN; SABIO-RK 11395,11396,258; BRENDA BS258746,BS406705
Gene names in square brackets are Swiss-Prot proteins with that EC number.

Pathway: succinate to cytochrome bo oxidase electron transfer (MetaCyc pathway; reactions matched in BKMS-react)